DCAF7: innate immunity interactions
Curated in InnateDB. Organism: Homo sapiens.

Complex of 14 interactors (physical association). anti tag coimmunoprecipitation, epithelial cell, embryonic kidney cell line, PMID 22792062
DCAF7 interacts with SMAD3 (physical association). tandem affinity purification, keratinocyte, keratinocyte cell line, PMID 18729074; affinity chromatography technology, PMID 18729074
ELANE interacts with DCAF7 (physical association). two hybrid, PMID 19506020
RNF2 interacts with DCAF7 (physical association). anti bait coimmunoprecipitation, epithelial cell, prostate gland, PMID 24457600; affinity chromatography technology, PMID 24457600
SMAD2 interacts with DCAF7 (physical association). tandem affinity purification, keratinocyte, keratinocyte cell line, PMID 18729074; affinity chromatography technology, PMID 18729074